Mir9718 Mmus (MGI:MGI:6364927)
GO-CAM causal activity model. Organism: Mus musculus.
Gene products: Mir9718

Activities:
1. activity of Mir9718 [direct assay: PMID 25019593]
   is causally upstream of or within regulation of osteoclast differentiation [direct assay: PMID 25019593]
2. activity of Mir9718 [mutant phenotype: PMID 25019593]
   is causally upstream of or within positive regulation of bone resorption [mutant phenotype: PMID 25019593]